The GALNT14 protein regulates the occurrence and development of lung cancer
Mechanism of the GALNT family proteins in regulating tumorigenesis and development of lung cancer (Review). Changchun Miao, et al. Mol Clin Oncol. 2025 Apr;22(4). PMC11904754, F5

Mechanism by which the GALNT14 protein regulates the occurrence and development of lung cancer. (A) GALNT14 promotes mitochondrial apoptosis by regulating apoptosis receptors DR4 and DR5. (B) GALNT14 promotes the activation of the SMAD heterotrimeric complex in the nucleus of the TGF-β signaling pathway. (C) GALNT14 promotes the WNT response by improving the stability of β-catenin protein. GALNT, N-acetyl-galactosamine-transferase; PARP, poly (ADP-ribose) polymerase

Automatic matches of the figure's words to Homo sapiens gene names (unchecked): GALNT14, SMAD7, BID, SMAD3, SMAD2, SMAD4, CTNNB1, APC, PCDH7, LAMC2
